Clec1a mouse PMID:29489751
Organism: Mus musculus
Type: Gene Ontology causal activity model

Activities:
1. activity of Clec1a [PMID 29489751]
   is causally upstream of or within step 2 (defense response to fungus) [PMID 29489751]
2. defense response to fungus
   input: 1,8-dihydroxynaphthalene-melanin [PMID 29489751]; unclassified Aspergillus [PMID 29489751]
3. activity of Clec1a [PMID 29489751]
   is causally upstream of or within cell recognition [PMID 29489751]
4. activity of Clec1a [PMID 29489751]
   is causally upstream of or within step 5 (immune response) [PMID 29489751]
5. immune response
   input: 1,8-dihydroxynaphthalene-melanin [PMID 29489751]; unclassified Aspergillus [PMID 29489751]

Gene products: Clec1a